MNXR97673: DATP transport via dTDP antiport

Reaction: dTDP (MNXM152) [side 1] + dATP (MNXM286) [side 2] = dTDP (MNXM152) [side 2] + dATP (MNXM286) [side 1]
Mass and charge balanced. Transport between compartments.
Compounds:
- dTDP (MNXM152; chebi:58369), C10H13N2O11P2, charge -3, SMILES CC1=CN([C@H]2C[C@H](O)[C@@H](COP(=O)([O-])OP(=O)([O-])[O-])O2)C(=O)NC1=O
- dATP (MNXM286; chebi:61404), C10H12N5O12P3, charge -4, SMILES NC1=NC=NC2=C1N=CN2[C@H]1C[C@H](O)[C@@H](COP(=O)([O-])OP(=O)([O-])OP(=O)([O-])[O-])O1

The same reaction in each source database:
- BiGG DNDPt5m (DATP transport via dTDP antiport): DTDP C10H13N2O11P2 [cytosol] + DATP C10H12N5O12P3 [mitochondrion] = DATP C10H12N5O12P3 [cytosol] + DTDP C10H13N2O11P2 [mitochondrion]
- VMH DNDPt5m: dATP [cytosol] + dTDP [mitochondrion] => dATP [mitochondrion] + dTDP [cytosol]
